LINC01280 (Homo sapiens): relations recorded in Comparative Toxicogenomics Database

LINC01280 is affected by Aflatoxin B2 alpha [PMID 30157460].